neurofibromatosis type 1
Mus musculus, PhosphoSitePlus disease-associated sites

Proteins with increased modification (1):
- Stat3 (signal transducer and activator of transcription 3): Y705-p increased (malignant peripheral nerve sheath tumors (MPNSTs)); PMID 23318430
